Automatic matches of the figure's words to Homo sapiens gene names (unchecked): STOML2, HSD17B10, HADHA, CALR, TAGLN, ILF3, ACTG1, RHO, MYH1, ALDOC

Caption: Two relevant networks were generated from the Vpr-modulated proteins according to the Ingenuity Pathway Knowledge Criteria. A. Organ morphology, nucleic acid metabolism, small molecule biochemistry (score = 49). B. Carbohydrate metabolism, energy production, nucleic acid metabolism (score = 41). Red, up-regulated proteins; green, significantly down-regulated proteins; white, proteins known to be in the network but were not identified or identified in our study. The color depth indicates the magnitude of the change in protein expression level. The shapes are indicative of the molecular class (i.e., protein family). Lines connecting the molecules indicate molecular relationships. Dashed lines indicate indirect interactions, and solid lines indicate direct interactions. The arrow styles indicate specific molecular relationships and the directionality of the interaction.
Paper: HIV-1 Vpr Modulates Macrophage Metabolic Pathways: A SILAC-Based Quantitative Analysis. Carlos A. Barrero, et al. PLoS One. 2013;8(7):e68376. PMC3709966, Figure 4
Pathway figure: HIV-1 Vpr Modulates Macrophage Metabolic Pathways: A SILAC-Based Quantitative Analysis
